Organism: Rickettsia felis (strain ATCC VR-1525 / URRWXCal2) (Rickettsia azadi)

Sub-pathway: lipid IV(A) from (3R)-3-hydroxytetradecanoyl-[acyl-carrier-protein] and UDP-N-acetyl-alpha-D-glucosamine
Step 1 of 6: Acyl-[acyl-carrier-protein]--UDP-N-acetylglucosamine O-acyltransferase, gene lpxA (RF_0006), UniProt Q4UNJ9, EC 2.3.1.129
  a (3R)-hydroxyacyl-[ACP] + UDP-N-acetyl-alpha-D-glucosamine = a UDP-3-O-[(3R)-3-hydroxyacyl]-N-acetyl-alpha-D-glucosamine + holo-[ACP] [RHEA:67812]
  Location: Cytoplasm
  Function: Involved in the biosynthesis of lipid A, a phosphorylated glycolipid that anchors the lipopolysaccharide to the outer membrane of the cell.
  Evidence for the pathway: by sequence model
Step 2 of 6: UDP-3-O-acyl-N-acetylglucosamine deacetylase, gene lpxC (RF_1028), UniProt Q4UKP8, EC 3.5.1.108
  a UDP-3-O-[(3R)-3-hydroxyacyl]-N-acetyl-alpha-D-glucosamine + H2O = a UDP-3-O-[(3R)-3-hydroxyacyl]-alpha-D-glucosamine + acetate [RHEA:67816]
  Cofactors: Zn(2+)
  Evidence for the pathway: by sequence model
Step 6 of 6: Tetraacyldisaccharide 4'-kinase, gene lpxK (RF_0196), UniProt Q4UN11, EC 2.7.1.130
  a lipid A disaccharide + ATP = a lipid IVA + ADP + H(+) [RHEA:67840]
  Function: Transfers the gamma-phosphate of ATP to the 4'-position of a tetraacyldisaccharide 1-phosphate intermediate (termed DS-1-P) to form tetraacyldisaccharide 1,4'-bis-phosphate (lipid IVA).
  Evidence for the pathway: by sequence model

Pathway: lipid IV(A) biosynthesis (glycolipid biosynthesis) in Rickettsia felis (strain ATCC VR-1525 / URRWXCal2) (Rickettsia azadi).
